Pathway: S-adenosyl-L-methionine biosynthesis
Organism: Pseudomonas putida (strain ATCC 47054 / DSM 6125 / CFBP 8728 / NCIMB 11950 / KT2440)

Class: Amino-acid biosynthesis

Sub-pathway: S-adenosyl-L-methionine from L-methionine
Step 1 of 1: S-adenosylmethionine synthase, gene metK (PP_4967), UniProt Q88D60, EC 2.5.1.6
  L-methionine + ATP + H2O = S-adenosyl-L-methionine + phosphate + diphosphate [RHEA:21080]
  Cofactors: Mg(2+), K(+)
  Location: Cytoplasm
  Function: Catalyzes the formation of S-adenosylmethionine (AdoMet) from methionine and ATP. The overall synthetic reaction is composed of two sequential steps, AdoMet formation and the subsequent tripolyphosphate hydrolysis which occurs prior to release of AdoMet from the enzyme.
  Evidence for the pathway: by sequence model
